Relations of Homo sapiens ALKBH3 in HumanCyc, through Pathway Commons
Pathway Commons derived these pairs by rule from the database's reactions. Any PMIDs belong to those reactions, and may not test the pair.

ALKBH3 catalyses a step that follows the step catalysed by ABAT; D2HGDH [PMID 15070399]; GOT1 [PMID 7460273, 27827456]; GOT1L1; GPT [PMID 1931970]; GPT2 [PMID 11863375]; IDH1 [PMID 15173171]; IDH2 [PMID 11969]; L2HGDH; PSAT1 [PMID 12633500].
ALKBH3 catalyses a step that precedes the step catalysed by ALDH1B1; ALDH2 [PMID 10631996]; ALDH3A1; ALDH3A2; ALDH3B1; ALDH3B2; APRT [PMID 7056730]; DNMT1; DNMT3A; DNMT3B.
ALKBH3 controls consumption of 1-methyladenine; 2-oxoglutarate(2-).
ALKBH3 controls production of acetaldehyde; adenine; formaldehyde; succinate(2-).